# HARS1
Organism: Homo sapiens

Complexes listed under this subunit:
- HARS1 x2 [PDB; PDB:4x5o, PDB:8yp1, PDB:5w6m, PDB:4phc, PDB:8yor, PDB:4g84, PDB:4g85, PDB:6o76]